Type: protein
Organism: Homo sapiens

Curated causal relations that act on it:
- TRIM11 (E3 ubiquitin-protein ligase TRIM11) down-regulates [this protein] by ubiquitination.
  Evidence (PMID 22307522; Homo sapiens): The e3 ubiquitin ligasetrim11mediates the degradation of congenital central hypoventilation syndrome-associated polyalanine-expandedphox2b.

Regulated entity: PHOX2B
Identifier: Q99453
Protein name: Paired mesoderm homeobox protein 2B